Subunit: CKMT2
Organism: Homo sapiens

Complexes listed under this subunit:
- CKMT2 x8 [PDB; PDB:4z9m]